Enzyme: baruol synthase
EC 5.4.99.57
Class: Isomerases > Intramolecular transferases > Transferring other groups
Systematic name: (3S)-2,3-epoxy-2,3-dihydrosqualene mutase (cyclizing, baruol-forming)
Also called: BARS1

Reaction:
(3S)-2,3-epoxy-2,3-dihydrosqualene = baruol

Reactions in KEGG:
(S)-2,3-Epoxysqualene <=> Baruol (R09917)

Substrates:
(3S)-2,3-epoxy-2,3-dihydrosqualene

Products:
baruol

Pathways:
Sesquiterpenoid and triterpenoid biosynthesis (map00909)

Comment:
The enzyme from Arabidopsis thaliana also produces traces of 22 other triterpenoids.

Orthologs:
baruol synthase (BARS1, K16206): Arabidopsis BARS1

History:
EC 5.4.99.57 created 2012

References:
Lodeiro S et al. An oxidosqualene cyclase makes numerous products by diverse mechanisms: a challenge to prevailing concepts of triterpene biosynthesis. J Am Chem Soc 129:11213-22 (2007) PMID:17705488
